Pathway figure: Peroxisome Metabolism and Cellular Aging
Paper: Peroxisome Metabolism and Cellular Aging. Vladimir I. Titorenko, et al. Traffic. 2011 Mar;12(3):252-259. PMC3077116, F2

Caption: Functionally compromised mitochondria trigger the RTG pathway in replicatively aging yeast. Gene transcription ensues, altering cell metabolism, stimulating peroxisome function, and maintaining cell viability. Please see text for details.
